Pantothenate and CoA biosynthesis in Chlamydomonas reinhardtii
Subsystem of Chang2011_MetabolicNetworkReconstruction_ChlamydomonasReinhardtii (BioModels MODEL1106200000), a genome-scale metabolic model of Chlamydomonas reinhardtii. It holds 21 reactions and 18 genes.

- 2-Dehydropantoate <=> 3-Methyl-2-oxobutanoate + Formaldehyde in the cytosol. 2-dehydropantoate formaldehyde-lyase (3-methyl-2-oxobutanoate-forming) (EC 2.1.2.11, 4.1.2.12), encoded by CRv4_Au5.s12.g3245.t1.
- Apo-[acyl-carrier-protein] + CoA <=> acyl carrier protein + Adenosine 3',5'-bisphosphate in the cytosol. CoA:apo-[acyl-carrier-protein] pantetheinephosphotransferase, cytosol (EC 2.7.8.7), encoded by CRv4_Au5.s1.g1339.t1 and CRv4_Au5.s13.g4608.t1.
- Apo-[acyl-carrier-protein] + CoA <=> acyl carrier protein + Adenosine 3',5'-bisphosphate in the chloroplast. CoA:apo-[acyl-carrier-protein] pantetheinephosphotransferase, chloroplast (EC 2.7.8.7), encoded by CRv4_Au5.s1.g1339.t1 and CRv4_Au5.s13.g4608.t1.
- N-((R)-pantothenoyl)-L-cysteine + ATP => N-((R)-4-Phosphopantothenoyl)-L-cysteine + ADP + H+ in the cytosol. ATP:pantothenoyl-L-cysteine 4'-phosphotransferase (EC 2.7.1.33), encoded by CRv4_Au5.s13.g4514.t1 or CRv4_Au5.s13.g4889.t1.
- N-((R)-4-Phosphopantothenoyl)-L-cysteine + H+ => CO2 + Pantetheine 4'-phosphate in the cytosol. L-cysteine carboxy-lyase, encoded by CRv4_Au5.s10.g122.t1.
- ATP + 2 H+ + Pantetheine 4'-phosphate <=> Dephospho-CoA + Diphosphate in the cytosol. ATP:pantetheine-4'-phosphate adenylyltransferase (EC 2.7.7.3), encoded by CRv4_Au5.s13.g4872.t1.
- ATP + Dephospho-CoA => ADP + CoA + H+ in the cytosol. ATP:dephospho-CoA 3'-phosphotransferase, encoded by CRv4_Au5.s10.g369.t1 or CRv4_Au5.s13.g4785.t1.
- ATP + Pantetheine => ADP + H+ + Pantetheine 4'-phosphate in the cytosol. ATP:pantetheine 4'-phosphotransferase (EC 2.7.1.33, 2.7.1.34), encoded by CRv4_Au5.s13.g4514.t1 or CRv4_Au5.s13.g4889.t1.
- ATP + (R)-Pantothenate => D-4'-Phosphopantothenate + ADP + H+ in the cytosol. ATP:pantothenate 4'-phosphotransferase, encoded by CRv4_Au5.s13.g4514.t1 or CRv4_Au5.s13.g4889.t1.
- D-4'-Phosphopantothenate + ATP + L-Cysteine => N-((R)-4-Phosphopantothenoyl)-L-cysteine + AMP + H+ + Diphosphate in the cytosol. 4'-Phosphopantothenate:L-cysteine ligase, encoded by CRv4_Au5.s1.g1928.t1.
- D-4'-Phosphopantothenate + CTP + L-Cysteine => N-((R)-4-Phosphopantothenoyl)-L-cysteine + CMP + H+ + Diphosphate in the cytosol. 4'-Phosphopantothenate:L-cysteine ligase (CTP), encoded by CRv4_Au5.s1.g1928.t1.
- beta-Alanine + ATP + (R)-Pantoate => AMP + 3 H+ + (R)-Pantothenate + Diphosphate in the mitochondria. Pantoate:beta-alanine ligase (AMP-forming) (EC 6.3.2.1), encoded by CRv4_Au5.s2.g8605.t2.
- NADP+ + (R)-Pantoate <=> 2-Dehydropantoate + H+ + NADPH in the mitochondria. Pantoate:NADP+ 2-oxidoreductase, mitochondria, encoded by CRv4_Au5.s3.g10421.t1.
- NADP+ + (R)-Pantoate <=> 2-Dehydropantoate + H+ + NADPH in the nucleus. Pantoate:NADP+ 2-oxidoreductase, nucleus (EC 1.1.1.169), encoded by CRv4_Au5.s3.g10421.t1.
- H+ + 2 Pyruvate => (S)-2-Acetolactate + CO2 in the chloroplast. pyruvate:pyruvate acetaldehydetransferase (decarboxylating), chloroplast (EC 2.2.1.6), encoded by CRv4_Au5.s23.g9893.t1 and CRv4_Au5.s29.g10106.t1.
- (S)-2-Acetolactate + H+ + NADPH => (R)-2,3-Dihydroxy-3-methylbutanoate + NADP+ in the chloroplast. 2,3-Dihydroxy-3-methylbutanoate:NADP+ oxidoreductase (isomerizing), chloroplast (EC 1.1.1.383, 1.1.1.86), encoded by CRv4_Au5.s10.g343.t1.
- H+ + 2 Pyruvate => (S)-2-Acetolactate + CO2 in the mitochondria. pyruvate:pyruvate acetaldehydetransferase (decarboxylating), mitochondria, encoded by CRv4_Au5.s23.g9893.t1 and CRv4_Au5.s29.g10106.t1.
- (S)-2-Acetolactate + H+ + NADPH => (R)-2,3-Dihydroxy-3-methylbutanoate + NADP+ in the mitochondria. 2,3-Dihydroxy-3-methylbutanoate:NADP+ oxidoreductase (isomerizing), mitochondria, encoded by CRv4_Au5.s10.g343.t1.
- (R)-2,3-Dihydroxy-3-methylbutanoate => 3-Methyl-2-oxobutanoate + H2O in the mitochondria. 2,3-Dihydroxy-3-methylbutanoate hydro-lyase, encoded by CRv4_Au5.s4.g11753.t1.
- 3-Methyl-2-oxobutanoate + L-Glutamate <=> 2-Oxoglutarate + L-Valine in the mitochondria. branched-chain-amino-acid transaminase, valine forming, mitochondria, encoded by CRv4_Au5.s10.g799.t1 or CRv4_Au5.s5.g12259.t1.
- 3-Methyl-2-oxobutanoate + H2O + 5,10-Methylenetetrahydrofolate => 2-Dehydropantoate + 5,6,7,8-Tetrahydrofolate in the mitochondria. 5,10-Methylenetetrahydrofolate:3-methyl-2-oxobutanoate hydroxymethyltransferase (EC 2.1.2.11), encoded by CRv4_Au5.s12.g3245.t1.

Genes: CRv4_Au5.s12.g3245.t1, CRv4_Au5.s1.g1339.t1, CRv4_Au5.s13.g4608.t1, CRv4_Au5.s10.g369.t1, CRv4_Au5.s13.g4785.t1, CRv4_Au5.s13.g4514.t1, CRv4_Au5.s13.g4889.t1, CRv4_Au5.s13.g4872.t1, CRv4_Au5.s10.g799.t1, CRv4_Au5.s5.g12259.t1, CRv4_Au5.s10.g122.t1, CRv4_Au5.s4.g11753.t1, CRv4_Au5.s10.g343.t1, CRv4_Au5.s2.g8605.t2, CRv4_Au5.s3.g10421.t1, CRv4_Au5.s23.g9893.t1, CRv4_Au5.s29.g10106.t1, CRv4_Au5.s1.g1928.t1